# zeaxanthin,NADH:oxygen oxidoreductase
KEGG reaction R06947

Equation:
Antheraxanthin + 2 Reduced ferredoxin + 2 H+ + Oxygen <=> Violaxanthin + 2 Oxidized ferredoxin + H2O

Compounds:
H2O (C00001, H2O)
Oxygen (C00007, O2)
H+ (C00080, H)
Reduced ferredoxin (C00138)
Oxidized ferredoxin (C00139)
Antheraxanthin (C08579, C40H56O3)
Violaxanthin (C08614, C40H56O4)

Substrate-product pairs:
Antheraxanthin / Violaxanthin (RC01624)

Pathways:
Carotenoid biosynthesis (map00906)
Metabolic pathways (map01100)
Biosynthesis of secondary metabolites (map01110)

Modules:
Xanthophyll cycle (M01046)

Enzymes:
zeaxanthin epoxidase (EC 1.14.15.21)

Orthologs:
zeaxanthin epoxidase (ZEP, ABA1, K09838): Arabidopsis ABA1

Comment:
zeaxanthin epoxidase
second step of two-step reaction (see R10070, R06946+R06947)
